enabled by ECM3 Scer
GO-CAM causal activity model. Organism: Saccharomyces cerevisiae S288C.

Activities:
1. activity of ECM3 [no data found: GO_REF:0000015]

Gene products: ECM3